Caption: Correlation network diagram of differentially expressed genes (DEGs) and differentially accumulated metabolites (DAMs) in the flavonoid biosynthesis pathway under UVA treatment. CK: The red-to-blue light ratio is maintained at 7:3 (7R3B); UVA: 7R3B + ultraviolet-A light. Diamonds represent metabolites, and circles represent genes, with the correlation between them shown using straight lines. Positive correlations are represented by orange or yellow lines, while negative correlations are represented by green or blue lines, and the larger the absolute value of the correlation coefficient, the darker the color of the lines. The larger the gene or metabolite node, the larger the degree of enrichment. The node color represents the log2 fold change (log2 FC) in the expression difference in differentially expressed genes or metabolites, with colors leaning toward orange indicating log2 FC > 0, and colors leaning toward purple indicating log2 FC < 0
Paper: Transcriptomic and Metabolomic Insights into Plant Hormone Modulation and Secondary Metabolite Accumulation in Basil Under Far-Red and Ultraviolet-A Light. Dandan Li, et al. Int J Mol Sci. 2025 Apr;26(8). PMC12027552, F9
Pathway figure: Correlation network diagram of differentially expressed genes (DEGs) and differentially accumulated metabolites (DAMs) in the flavonoid biosynthesis pathway under UVA treatment
